Relations of Homo sapiens SOAT2 in Recon X, through Pathway Commons
The pairs below are inferred automatically from reactions and complexes. Any citations are for those, not for the pair itself.

SOAT2 catalyses a step that follows the step catalysed by ABCA1 [PMID 10655069, 12600718]; SLC27A4 [PMID 9, 2009, 10518211, 12856180, 20086080]; STS [PMID 1606923, 10049998].
SOAT2 catalyses a step that precedes the step catalysed by AACS [PMID 7061490, 8049197, 8407899, 9756920, 10438503, 10843999 and 6 more]; ACAT2 [PMID 9756920, 15733928]; ACLY [PMID 1371749, 2295639, 8049197, 8407899, 9756920, 10438503 and 10 more]; ACOT12 [PMID 238571, 2901103, 10843999, 14086739]; ACOT6 [PMID 9153233, 10092594, 10578051, 10817395, 10944470, 11013297 and 4 more]; ACP2 [PMID 3741411, 6884990, 10884298, 12239217, 12543708, 15026425]; ACP3 [PMID 3741411, 6884990, 10884298, 12239217, 12543708, 15026425]; ACP5 [PMID 3741411, 6884990, 10884298, 12239217, 12543708, 15026425]; ACP6 [PMID 3741411, 6884990, 10884298, 12239217, 12543708, 15026425]; ACSBG2 [PMID 8049197, 8407899, 9756920, 10438503, 10954726, 11584272 and 6 more]; ACSL1 [PMID 1531127, 8049197, 8407899, 9756920, 10438503, 10548543 and 6 more]; ACSL3 [PMID 1531127, 8049197, 8407899, 9756920, 10438503, 10548543 and 10 more]; ACSL4 [PMID 8049197, 8407899, 9756920, 10438503, 11584272, 11889465 and 6 more]; ACSL5 [PMID 1531127, 8049197, 8407899, 9756920, 10438503, 10548543 and 5 more]; ACSS2 [PMID 8049197, 8407899, 9756920, 10438503, 10843999, 11584272 and 3 more]; ALDH1A3 [PMID 6884990, 12810727]; ALDH3A1 [PMID 6884990, 9756920, 12810727]; ALDH3B1 [PMID 6884990, 9756920, 12810727]; ALDH3B2 [PMID 6884990, 9756920, 12810727]; ALPG [PMID 3741411, 6884990, 10884298, 12239217, 12543708, 15026425]; ALPI [PMID 3741411, 6884990, 10884298, 12239217, 12543708, 15026425]; ALPL [PMID 3741411, 6884990, 10884298, 12239217, 12543708, 15026425]; ALPP [PMID 3741411, 6884990, 10884298, 12239217, 12543708, 15026425]; BAAT [PMID 9153233, 10092594, 10578051, 10817395, 10884298, 10944470 and 6 more]; CHAT [PMID 10861222].
SOAT2 catalyses a step that precedes the step catalysed by CPT1A [PMID 44, 3955080, 7551818, 7977144, 8214594, 8491807 and 30 more]; CPT1B [PMID 44, 3955080, 7551818, 7977144, 8214594, 8491807 and 30 more]; CPT1C [PMID 44, 3955080, 7551818, 7977144, 8214594, 8491807 and 29 more]; CPT2 [PMID 44, 1528846, 3955080, 7551818, 7977144, 8214594 and 30 more]; ENPP1 [PMID 3741411, 6884990, 10884298, 12239217, 12543708, 15026425]; FASN [PMID 11756679, 15507492]; GLYCTK [PMID 4561013, 12815048]; GPD2 [PMID 1924964, 2009071, 2884217, 7341659, 10843999]; IDH1 [PMID 1735445, 1988962, 2355017, 6361812, 7892212]; IDH2 [PMID 1735445, 1988962, 2355017, 6361812, 7892212]; LEFTY1 [PMID 438652, 6173037, 10749848, 10884298, 15026425]; NUDT12 [PMID 3741411, 6884990, 10884298, 12239217, 12543708, 15026425]; PYCR1 [PMID 438652, 6173037, 10749848, 10884298, 15026425]; PYCR2 [PMID 438652, 6173037, 10749848, 10884298, 15026425]; PYCR3 [PMID 438652, 6173037, 10749848, 10884298, 15026425]; SLC25A16 [PMID 8049197, 8407899, 9756920, 10438503, 11158296, 11584272 and 5 more]; SLC27A2 [PMID 8049197, 8407899, 9756920, 10198260, 10438503, 10479480 and 12 more]; SLC27A3 [PMID 16357361, 16868315, 17495600, 17901542]; SLC27A4 [PMID 9, 2009, 9756920, 10518211, 12856180, 15653672 and 5 more]; SLC27A5 [PMID 8049197, 8407899, 9756920, 10438503, 10479480, 10749848 and 8 more]; SLC27A6 [PMID 16357361, 16868315, 17495600, 17901542].
SOAT2 controls consumption of cholesterol [PMID 8049197, 8407899, 9756920, 10438503, 11584272, 19141679 and 1 more].
SOAT2 controls production of cholesteryl ester [PMID 8049197, 8407899, 9756920, 10438503, 11584272, 19141679 and 1 more]; coenzyme A(4-) [PMID 8049197, 8407899, 9756920, 10438503, 11584272, 19141679 and 1 more].